Utilizing the Hippo pathway as a therapeutic target for combating endocrine-resistant breast cancer
Utilizing the Hippo pathway as a therapeutic target for combating endocrine-resistant breast cancer. Jing Chen, et al. Cancer Cell Int. 2021;21:306. PMC8194146, F2

Illustration of the canonical Hippo pathway and its dysregulation. MST1/2 and LATS1/2 are kinases. SAV1 (WW45) and MOB1A/B are adaptors. The phosphorylation cascade in the Hippo pathway can negatively regulate YAP/TAZ and inhibit the proliferation-promoting effects of YAP/TAZ. Dysregulation leads to proliferation, invasion, and migration of malignancies via the nuclear translocation of YAP and TAZ

Automatic matches of the figure's words to Homo sapiens gene names (unchecked): MST1, LATS1, LATS2, SAV1, MOB1A, MOB1B
